Pathway figure: Regulators of cholinergic signaling in disorders of the central nervous system
Paper: Regulators of cholinergic signaling in disorders of the central nervous system. Katarzyna Winek, et al. J Neurochem. 2021 Sep;158(6):1425-1438. PMC8518971, F2

Caption: The diverse functions of cholinergic signaling in the human body. Cholinergic pathways in the central nervous system (CNS) are crucial in cognitive processes and degeneration of cholinergic projections in the basal forebrain leads to cognitive impairment. Further, non‐neuronal cholinergic signaling participates in regulating immune responses of glial cells and immune cells in the CNS and the periphery. The cholinergic anti‐inflammatory pathway provides a brain–body signaling route over the vagus nerve and regulates the inflammatory responses in macrophages. Fine‐tuning of systemic immunity is of great importance in acute CNS injuries, which elicit strong neuroinflammatory response, leading to infiltration of peripheral immune cells to brain parenchyma. For more details about the nAChRs (α and β subunits) and mAChRs (M1‐M5) in immune/glial cells, see Guizzetti et al. (), Stolero and Frenkel (), and Fujii et al. (); most relevant receptors, discussed in this manuscript, are highlighted in red. *The expression patterns differ between the immune cell subpopulations; see Fujii et al. (). AD, Alzheimer's disease; AChE, acetylcholinesterase; ChAT, choline acetyltransferase; PD, Parkinson's disease; TBI, traumatic brain injury
